Glycerophospholipid metabolism in Aquifex aeolicus (strain VF5)

Class: Membrane lipid metabolism

Member: Glycerol-3-phosphate dehydrogenase [NAD(P)+], gene gpsA (aq_1634), UniProt O67555, EC 1.1.1.94
  dihydroxyacetone phosphate + NADH + H(+) => sn-glycerol 3-phosphate + NAD(+) [RHEA:11092]
  dihydroxyacetone phosphate + NADPH + H(+) => sn-glycerol 3-phosphate + NADP(+) [RHEA:11096]
  Location: Cytoplasm
  Function: Catalyzes the reduction of the glycolytic intermediate dihydroxyacetone phosphate (DHAP) to sn-glycerol 3-phosphate (G3P), the key precursor for phospholipid synthesis.
  Evidence for the pathway: by sequence model
